# Glu (made or released through Gls+Slc17a6+Slc17a7+Slc17a8)
Organism: Mus musculus

Receptors in cell-cell communication lists:
- Gria1 (Glutamate receptor 1): listed by NeuronChatDB; Neurotransmitter
- Gria2 (Glutamate receptor 2): listed by NeuronChatDB; Neurotransmitter
- Gria3 (Glutamate receptor 3): listed by NeuronChatDB; Neurotransmitter
- Gria4 (Glutamate receptor 4): listed by NeuronChatDB; Neurotransmitter
- Grik1 (Glutamate receptor ionotropic, kainate 1): listed by NeuronChatDB; Neurotransmitter
- Grik2 (Glutamate receptor ionotropic, kainate 2): listed by NeuronChatDB; Neurotransmitter
- Grik3 (Glutamate receptor ionotropic, kainate 3): listed by NeuronChatDB; Neurotransmitter
- Grik4 (Glutamate receptor ionotropic, kainate 4): listed by NeuronChatDB; Neurotransmitter
- Grik5 (Glutamate receptor ionotropic, kainate 5): listed by NeuronChatDB; Neurotransmitter
- Grin1 (Glutamate receptor ionotropic, NMDA 1): listed by NeuronChatDB; Neurotransmitter
- Grin2a (Glutamate receptor ionotropic, NMDA 2A): listed by NeuronChatDB; Neurotransmitter
- Grin2b (Glutamate receptor ionotropic, NMDA 2B): listed by NeuronChatDB; Neurotransmitter
- Grin2c (Glutamate receptor ionotropic, NMDA 2C): listed by NeuronChatDB; Neurotransmitter
- Grin2d (Glutamate receptor ionotropic, NMDA 2D): listed by NeuronChatDB; Neurotransmitter
- Grin3a (Glutamate receptor ionotropic, NMDA 3A): listed by NeuronChatDB; Neurotransmitter
- Grin3b (Glutamate receptor ionotropic, NMDA 3B): listed by NeuronChatDB; Neurotransmitter
- Grm1 (Metabotropic glutamate receptor 1): listed by NeuronChatDB; Neurotransmitter
- Grm2 (Metabotropic glutamate receptor 2): listed by NeuronChatDB; Neurotransmitter
- Grm3 (Metabotropic glutamate receptor 3): listed by NeuronChatDB; Neurotransmitter
- Grm4 (Metabotropic glutamate receptor 4): listed by NeuronChatDB; Neurotransmitter
- Grm5 (Metabotropic glutamate receptor 5): listed by NeuronChatDB; Neurotransmitter
- Grm6 (Metabotropic glutamate receptor 6): listed by NeuronChatDB; Neurotransmitter
- Grm7 (Metabotropic glutamate receptor 7): listed by NeuronChatDB; Neurotransmitter
- Grm8 (Metabotropic glutamate receptor 8): listed by NeuronChatDB; Neurotransmitter